Organism: Homo sapiens
Source: CollecTRI2
Regulator class: candidate transcription cofactor
Content: signed links from curated resources and from text mining of abstracts (ExTRI2); counts in brackets are statements of an increase or a decrease

Repressed targets (4):
- CDH1 (cadherin 1): ExTRI2; PMID 31957832
- SNAI1 (snail family transcriptional repressor 1): ExTRI2; PMID 31957832
- CDH2 (cadherin 2): ExTRI2 (3 up, 1 down); PMID 37845756, 31957832
- VIM (vimentin): ExTRI2; PMID 31957832

Targets with no sign in the literature, given a negative sign by the database's default rules (1):
- VSX1 (visual system homeobox 1): ExTRI2; PMID 20808945

Regulator: KAT14 (lysine acetyltransferase 14)
